Pathway: riboflavin biosynthesis
Organism: Yersinia pestis (strain Pestoides F)

Class: Cofactor biosynthesis

Sub-pathway: 2-hydroxy-3-oxobutyl phosphate from D-ribulose 5-phosphate
Step 1 of 1: 3,4-dihydroxy-2-butanone 4-phosphate synthase, gene ribB (YPDSF_0441), UniProt A4THU2, EC 4.1.99.12
  D-ribulose 5-phosphate = (2S)-2-hydroxy-3-oxobutyl phosphate + formate + H(+) [RHEA:18457]
  Cofactors: Mg(2+), Mn(2+)
  Function: Catalyzes the conversion of D-ribulose 5-phosphate to formate and 3,4-dihydroxy-2-butanone 4-phosphate.
  Evidence for the pathway: by sequence model

Sub-pathway: riboflavin from 2-hydroxy-3-oxobutyl phosphate and 5-amino-6-(D-ribitylamino)uracil
Step 1 of 2: 6,7-dimethyl-8-ribityllumazine synthase, gene ribH (YPDSF_2817), UniProt A4TPG7, EC 2.5.1.78
  (2S)-2-hydroxy-3-oxobutyl phosphate + 5-amino-6-(D-ribitylamino)uracil = 6,7-dimethyl-8-(1-D-ribityl)lumazine + phosphate + 2 H2O + H(+) [RHEA:26152]
  Function: Catalyzes the formation of 6,7-dimethyl-8-ribityllumazine by condensation of 5-amino-6-(D-ribitylamino)uracil with 3,4-dihydroxy-2-butanone 4-phosphate. This is the penultimate step in the biosynthesis of riboflavin.
  Evidence for the pathway: by sequence model
